Aclacinomycin A biosynthetic gene cluster (DoBISCUIT) (part 2 of 2)

Organism: Streptomyces galilaeus; strain ATCC 31615

- aknN (Acla_00160, AF264025 18141-16156, -): bacteriocin biosynthesis cyclodehydratase domain protein(fragment). 5.2 function unknown
  PMID 11016846: A gene cluster from Streptomyces galilaeus involved in glycosylation of aclarubicin. (Mol Gen Genet. , 2000) Curator's comment: anthracycline生合成gene clusterの15kb領域をクローニング、特徴づけ。 このclusterはaclacinomycinsの産生に関連するgeneを含む。 AknN: Unknown クローニングされたclusterにtruncated aknN geneが含まれる。 機能がわかっているタンパクへの有意な類似は見られない。 機能不明なgranaticin pathway gene gra-ORF12に似ている。 Related Reference ACC Q52QI6 PmId PMID 15883371: Patellamide A and C biosynthesis by a microcin-like pathway in Prochloron didemni, the cyanobacterial symbiont of Lissoclinum patella. (Proc Natl Acad Sci U S A. , 2005) Curator's comment: Blast 17th, id40%, 1e-100 Prochloron didemni_patD Adenylation/heterocyclization protein CyanobacteriumであるProchloron didemniの産生するLantibioticのクラスターを解析。 patDを含むクラスターを導入することでLantibioticを生産することを確認。 構造遺伝子とPeptidase以外にはpatD遺伝子しか含まれないため、このORFがAdenylationとHeterocyclizationを起こすと推測している。 PatDはN末にAdenylation活性、C末にHeterocyclization活性があるのではないかと推察。 Family/Domain FD IPR022291 Curator's comment: [IPR022291] Bacteriocin biosynthesis, cyclodehydratase (Domain)
- aknO (Acla_00170, AF264025 18678-19496, +): putative transcriptional regulator. SARP family; 4.1 transcriptional regulator
  note: AknO
  PMID 11016846: A gene cluster from Streptomyces galilaeus involved in glycosylation of aclarubicin. (Mol Gen Genet. , 2000) Curator's comment: anthracycline生合成gene clusterの15kb領域をクローニング、特徴づけ。 activator geneを標的とした遺伝子破壊は、S. galilaeusにおけるaclacinomycinsの産生をブロックした。 AknO: Activator aknO, aknP and aknQを削除するとaclacinomycin非産生となることから、クローニングされたこのclusterがaclacinomycin生合成に関連すると確認している。 AknOはdaunomycin生合成に関連するregulatory protein DnrI に近しく似ていることからaclacinomycin生合成に必須なactivator geneであると考えられ、上記のaclacinomycin生合成の完全抑制はおそらくaknOの不活化によって引き起こされている。 Related Reference ACC P25047 NITE Adria_00210 PmId PMID 1729206: Regulation of secondary metabolism in Streptomyces spp. and overproduction of daunorubicin in Streptomyces peucetius. (J Bacteriol. , 1992) PMID 7868593: Functional characterization and transcriptional analysis of the dnrR1 locus, which controls daunorubicin biosynthesis in Streptomyces peucetius. (J Bacteriol. , 1995) PMID 8971703: Purification and characterization of the DNA-binding protein DnrI, a transcriptional factor of daunorubicin biosynthesis in Streptomyces peucetius. (Mol Microbiol. , 1996) PMID 16545946: Feedback regulation of doxorubicin biosynthesis in Streptomyces peucetius. (Res Microbiol. , 2006) PMID 20529134: Modulation of dnrN expression by intracellular levels of DnrO and daunorubicin in Streptomyces peucetius. (FEMS Microbiol Lett. , 2010) PMID 20158521: Daunorubicin efflux in Streptomyces peucetius modulates biosynthesis by feedback regulation. (FEMS Microbiol Lett. , 20
- aknP (Acla_00180, AF264025 20814-19510, -): putative pyridoxamine 5'-monophosphate-dependent NDP-hexose C-3 dehydratase. L-rhodinose; 2.3 modification addition of sugar moiety
  note: AknP
  PMID 11016846: A gene cluster from Streptomyces galilaeus involved in glycosylation of aclarubicin. (Mol Gen Genet. , 2000) PMID 12427929: Characterization of mutations in aclacinomycin A-non-producing Streptomyces galilaeus strains with altered glycosylation patterns. (Microbiology. , 2002) Curator's comment: [PMID: 11016846](2000) anthracycline生合成gene clusterの15kb領域をクローニング、特徴づけ。 このclusterはaclacinomycinsの産生に関連するgeneを含む。 AknP: 3-Dehydratase aknO, aknP and aknQを削除するとaclacinomycin非産生となることから、クローニングされたこのclusterがaclacinomycin生合成に関連すると確認している。 でもこのaclacinomycin生合成完全抑制は、おそらくaknOの不活化に由来すると述べられている。 AknPは3-dehydratasesに似ているが、それら遺伝子産物の機能はおおよそ推測である。 抗生物質生合成clustersにあるdehydratasesとは約75%の類似。 --- [PMID: 12427929](2002) 同じ著者らの続報。 上記論文を引用してFig. 2b(Sg9 gene cluster organization)とTable 4を記載。 Table 4. Putative functions of Sg9 gene products AknP: dTDP-hexose 3-dehydratase rhodinoseを合成できないmutants H075において、dTDP-hexose 3-dehydrataseをコードするaknPにナンセンス変異が見られる。 mutant H075の変異は、rdmI によってコードされるdTDP-hexose 3-dehydrataseによって相補される。 aknOPQRを含むplasmid pSgs5でも、mutant H075の変異は相補される。 Related Reference ACC Q9ALN8 NITE Spino_00050 PmId PMID 17076492: Characterization of SpnQ from the spinosyn biosynthetic pathway of Saccharopolyspora spinosa: mechanistic and evolutionary implications for C-3 deoxygenation in deoxysugar biosynthesis. (J Am Chem Soc. , 2006) PMID 18345667: In vitro characterization of the enzymes involved in TDP-D-forosamine biosynthesis in the spinosyn pathway of Saccharopolyspora spinosa. (J Am Chem
- aknQ (Acla_00190, AF264025 20976-21965, +): putative NDP-hexose C-3 ketoreductase. L-2-deoxyfucose L-rhodinose; 2.3 modification addition of sugar moiety
  note: AknQ
  PMID 11016846: A gene cluster from Streptomyces galilaeus involved in glycosylation of aclarubicin. (Mol Gen Genet. , 2000) PMID 12427929: Characterization of mutations in aclacinomycin A-non-producing Streptomyces galilaeus strains with altered glycosylation patterns. (Microbiology. , 2002) Curator's comment: [PMID: 11016846](2000) anthracycline生合成gene clusterの15kb領域をクローニング、特徴づけ。 このclusterはaclacinomycinsの産生に関連するgeneを含む。 AknQ: 3-Ketoreductase 同様のketoreductaseがgranaticin と landomycinの生合成clusterにも存在する。 aknO, aknP and aknQを削除するとaclacinomycin非産生となることから、クローニングされたこのclusterがaclacinomycin生合成に関連すると確認している。 でもこのaclacinomycin生合成完全抑制は、おそらくaknOの不活化に由来すると述べられている。 --- [PMID: 12427929](2002) 同じ著者らの続報。 上記論文を引用してFig. 2b(Sg9 gene cluster organization)とTable 4を記載。 Table 4. Putative functions of Sg9 gene products AknQ: dTDP-hexose 3-ketoreductase mutant H038はrhodosamineのみを糖として持つaclacinomycin Tを産生する。 よってこのmutantには2-deoxyfucoseとrhodinoseの生合成経路に関与する遺伝子に問題がある。 mutant H038はAknQの発現によりwild型の産生を回復。 mutant H038におけるaknQの配列は変異によるAA置換があり、このミスセンス変異が2-deoxyfucoseとrhodinoseの生合成に影響している。 Related Reference ACC Q9ALN5 NITE Spino_00080 PmId PMID 18345667: In vitro characterization of the enzymes involved in TDP-D-forosamine biosynthesis in the spinosyn pathway of Saccharopolyspora spinosa. (J Am Chem Soc. , 2008) Curator's comment: Blast 7th, id53%, 7e-88 Saccharopolyspora spinosa_spnN Probable NDP-hexose-3-ketoreductase Forosamine合成過程で、3位のケト基の還元に関与する。 NAD(P)H-dependent dTDP-3,4-diketo-2,6-dideoxy-D-glucose 3-ketored
- aknR (Acla_00200, AF264025 23047-22076, -): putative dTDP-glucose 4,6-dehydratase. L-rhodosamine L-2-deoxyfucose L-rhodinose; 2.3 modification addition of sugar moiety; EC 4.2.1.46
  note: AknR
  PMID 11016846: A gene cluster from Streptomyces galilaeus involved in glycosylation of aclarubicin. (Mol Gen Genet. , 2000) Curator's comment: anthracycline生合成gene clusterの15kb領域をクローニング、特徴づけ。 このclusterはaclacinomycinsの産生に関連するgeneを含む。 AknR: dTDP-glucose-4,6-dehydratase  配列解析のみ。 他のStreptomyces株における4,6-dehydratasesと約70%の類似。 Related Reference ACC Q56173 NITE Grana_00110 PmId PMID 7476861: Identification of Streptomyces violaceoruber Tu22 genes involved in the biosynthesis of granaticin. (Mol Gen Genet. , 1995) PMID 9831526: The granaticin biosynthetic gene cluster of Streptomyces violaceoruber Tu22: sequence analysis and expression in a heterologous host. (Chem Biol. , 1998) Curator's comment: Blast 11th, id68%, 1e-117 Streptomyces violaceoruber_graE(gra-orf17) dTDP-glucose 4,6-dehydratase (EC 4.2.1.46) -- [PMID: 7476861](1995) abstract ORF2はstrEに似ている。 E.coliでORF2を発現させると、dTDP-glucose→dTDP-4-keto-6-deoxy-D-glucoseへの変換を触媒することができた(controlの5倍)。 よって、ORF2はdTDP-glucose dehydrataseをコードする。 -- [PMID: 9831526](1998) gra cluster genesのまとめ。renameあり。 ORF2→ORF17 ORF3→ORF16
- aknS (Acla_00210, AF264025 24366-23035, -): dTDP-L-rhodosamine glycosyltransferase. 2.3 modification addition of sugar moiety
  note: AknS
  PMID 11016846: A gene cluster from Streptomyces galilaeus involved in glycosylation of aclarubicin. (Mol Gen Genet. , 2000) PMID 15911373: AknT is an activating protein for the glycosyltransferase AknS in L-aminodeoxysugar transfer to the aglycone of aclacinomycin A. (Chem Biol. , 2005) PMID 17685523: Characterization of rhodosaminyl transfer by the AknS/AknT glycosylation complex and its use in reconstituting the biosynthetic pathway of aclacinomycin A. (J Am Chem Soc. , 2007) Curator's comment: [PMID: 11016846](2000) anthracycline生合成gene clusterの15kb領域をクローニング、特徴づけ。 AknS: Glycosyltransfera daunomycin生合成に関連するglycosyltransferase DnmSに近しい類似(59%)。 aknRと翻訳共役。 glycosyltransferase (aknS), aminomethylase (aknX), glucose-1-phosphate thymidylyltransferase (aknY) とunidentified glycosylation functions (aknT and aknV)を含むplasmid pSgs4は、aklavinoneを蓄積するS. galilaeus mutants H063と、rhodinose and deoxyfucose residuesを持つaklavinoneを産生するH054でaclacinomycinsの産生を回復。 また、ε-rhodomycinone(RHO)を蓄積するS. peucetius mutants M18において、 pSgs4の導入はL-rhamnosyl-RHO と L-daunosaminyl-RHO を、 pSgs42(aknS, aknT, aknU, aknV)の導入はL-rhamnosyl-RHO のみを産生する。 --- [PMID: 15911373](2005) AknKの実験に基づき代替基質として2-deoxyfucoseを用いたAknS/Tの実験。 AknS単独でも活性はあるが、AknTがないと活性は低い。 -- [PMID: 17685523](2007) dTDP-L-rhodosamineがAknS/AknTの自然な基質であることを確認。 これまでに代替基質として使用されていたdTDP-2-deoxyfucoseより100倍、dTDP-daunosamineより1000倍速いKcat値を示す。 partner protein AknTは、L-rhodosamine移動のためのAknSの代謝回転速度を200倍に加速する。AknTの存在はKm値に影響せず、kcatに影響する。AknS:AknTの最適比率は1:3。 aglycone, L-rhod
- aknT (Acla_00220, AF264025 25774-24443, -): glycosyltransferase helper protein. L-rhodosamine; 2.3 modification addition of sugar moiety
  note: may participate in glycosylation of aclacinomycins; similar to DnmQ
  PMID 11016846: A gene cluster from Streptomyces galilaeus involved in glycosylation of aclarubicin. (Mol Gen Genet. , 2000) PMID 15911373: AknT is an activating protein for the glycosyltransferase AknS in L-aminodeoxysugar transfer to the aglycone of aclacinomycin A. (Chem Biol. , 2005) PMID 17685523: Characterization of rhodosaminyl transfer by the AknS/AknT glycosylation complex and its use in reconstituting the biosynthetic pathway of aclacinomycin A. (J Am Chem Soc. , 2007) Curator's comment: [PMID: 11016846](2000) anthracycline生合成gene clusterの15kb領域をクローニング、特徴づけ。 AknT: Unknown おそらくaclacinomycinsのglycosylationに関与する。 daunosamine生合成に関係するdnmQ産物に近しく似ている。 P450に似ているが、heme-thiol部分に関係するCys残基を欠く。 glycosyltransferase (aknS), aminomethylase (aknX), glucose-1-phosphate thymidylyltransferase (aknY) とunidentified glycosylation functions (aknT and aknV)を含むplasmid pSgs4は、aklavinoneを蓄積するS. galilaeus mutants H063と、rhodinose and deoxyfucose residuesを持つaklavinoneを産生するH054でaclacinomycinsの産生を回復。 また、ε-rhodomycinone(RHO)を蓄積するS. peucetius mutants M18において、 pSgs4の導入はL-rhamnosyl-RHO と L-daunosaminyl-RHO を、 pSgs42(aknS, aknT, aknU, aknV)の導入はL-rhamnosyl-RHO のみを産生する。 --- [PMID: 15911373](2005) AknKの実験に基づき代替基質として2-deoxyfucoseを用いたAknS/Tの実験。 AknS単独でも活性はあるが、AknTがないと活性は低い。 -- [PMID: 17685523](2007) dTDP-L-rhodosamineがAknS/AknTの自然な基質であることを確認。 これまでに代替基質として使用されていたdTDP-2-deoxyfucoseより100倍、dTDP-daunosamineより1000倍速いKcat値を示す。 partner protein AknTは、L-rhodosamine移動のためのAknSの代謝回転速度を200倍に加速する。 AknTの存在はKm値に影響せず、kcatに影響する
- aknU (Acla_00230, AF264025 26601-25798, -): putative aklaviketone C-7 ketoreductase. 3.3 modification reduction
  note: AknU
  PMID 11016846: A gene cluster from Streptomyces galilaeus involved in glycosylation of aclarubicin. (Mol Gen Genet. , 2000) Curator's comment: anthracycline生合成gene clusterの15kb領域をクローニング、特徴づけ。 AknU: aklaviketone reductase (KRII) Streptomyces sp. C5のaklaviketone reductase (DauE)に最も強い類似あり。 glycosyltransferase (aknS), aminomethylase (aknX), glucose-1-phosphate thymidylyltransferase (aknY) とunidentified glycosylation functions (aknT and aknV)を含むplasmid pSgs4は、aklavinoneを蓄積するS. galilaeus mutants H063と、rhodinose and deoxyfucose residuesを持つaklavinoneを産生するH054でaclacinomycinsの産生を回復。(aknUもpSgs4に含まれている。) また、ε-rhodomycinone(RHO)を蓄積するS. peucetius mutants M18において、 pSgs4の導入はL-rhamnosyl-RHO と L-daunosaminyl-RHO を、 pSgs42(aknS, aknT, aknU, aknV)の導入はL-rhamnosyl-RHO のみを産生する。 Related Reference ACC Q53882 NITE Dauno_00060 PmId PMID 8655529: Cloning, sequencing, and analysis of aklaviketone reductase from Streptomyces sp. strain C5. (J Bacteriol. , 1996) Curator's comment: Blast 4th, id66%, 2e-74 Streptomyces sp. (strain C5)_dauE Aklaviketone reductase recombinant DauE を含んだStreptomyces lividans TK24 の抽出液は、 aklaviketone → aklavinone maggiemycin → epsilon-rhodomycinone(RHO) 7-oxodaunomycinone → daunomycinone へのNADPH-specificな変換を触媒した。 これらの変換はすべてposition 7でのketo基の還元。
- aknV (Acla_00240, AF264025 27061-26627, -): hypothetical protein. 5.4 hypothetical protein
  note: may participate in glycosylation of aclacinomycins; similar to DnmW
  PMID 11016846: A gene cluster from Streptomyces galilaeus involved in glycosylation of aclarubicin. (Mol Gen Genet. , 2000) Curator's comment: anthracycline生合成gene clusterの15kb領域をクローニング、特徴づけ。 AknV: unknown MtmX and DpsH に似ている。 たぶんaclacinomycinsのglycosylationに関係する。 glycosyltransferase (aknS), aminomethylase (aknX), glucose-1-phosphate thymidylyltransferase (aknY) とunidentified glycosylation functions (aknT and aknV)を含むplasmid pSgs4は、aklavinoneを蓄積するS. galilaeus mutants H063と、rhodinose and deoxyfucose residuesを持つaklavinoneを産生するH054でaclacinomycinsの産生を回復。 また、ε-rhodomycinone(RHO)を蓄積するS. peucetius mutants M18において、 pSgs4の導入はL-rhamnosyl-RHO と L-daunosaminyl-RHO を、 pSgs42(aknS, aknT, aknU, aknV)の導入はL-rhamnosyl-RHO のみを産生する。 Related Reference ACC Q2PA04 NITE Stref_00110 PmId PMID 16751529: Isolation, characterization, and heterologous expression of the biosynthesis gene cluster for the antitumor anthracycline steffimycin. (Appl Environ Microbiol. , 2006) Curator's comment: Blast 10th, id45%, 1e-24 Streptomyces steffisburgensis_stfX Cyclase [DoBISCUIT]hypothetical protein StfXはpolyketideの4番目の環化をすると考えられていたが、stfX不活化mutantでも4th ring cyclizationされたcompound 1を検出。 よってこの環化は自発的に発生し、StfXはこの過程を促進するとされている。 ACC Q9ZAT9 NITE Adria_00050 PmId PMID 9864344: Doxorubicin overproduction in Streptomyces peucetius: cloning and characterization of the dnrU ketoreductase and dnrV genes and the doxA cytochrome P-450 hydroxylase gene. (J Bacteriol. , 1999) PMID 10631513: A two-plasmid system for the glycosylation
- aknW (Acla_00250, AF264025 27271-28050, +): cyclase. 2nd and 3rd ring; 3.4 other modification
  note: AknW
  PMID 11016846: A gene cluster from Streptomyces galilaeus involved in glycosylation of aclarubicin. (Mol Gen Genet. , 2000) PMID 12715874: Studies on a second and third ring cyclization in anthracycline biosynthesis. (J Antibiot (Tokyo). , 2003) Curator's comment: [PMID: 11016846](2000) anthracycline生合成gene clusterの15kb領域をクローニング、特徴づけ。 AknW: Putative cyclase MtmY and DpsYに似ているので、aklavinoneの芳香環を閉じるcyclaseをおそらくコードする。 aknWも含むplasmid pSgs4は、aklavinoneを蓄積するS. galilaeus mutants H063と、rhodinose and deoxyfucose residuesを持つaklavinoneを産生するH054で、aclacinomycinsの産生を回復。 ε-rhodomycinone(RHO)を蓄積するS. peucetius mutants M18におけるpSgs4の導入は、 RHO, L-rhamnosyl-RHO, L-daunosaminyl-RHO をもたらす。 glycosyltransferasesに欠損がないRHO蓄積S. peucetius mutants M90へのpSgs4の導入は、 RHO と L-rhamnosyl-RHO をもたらす。 また、aknW, aknX2, aknYとC末を欠いたaknZを含むpSgs44は、H063を完全に、H054とH065 mutantを部分的に相補する。 でも、AknWは芳香環化を担うと考えられるのでこれらの相補には影響していない、と述べられている。 --- [PMID: 12715874](2003) 異種性遺伝子発現によるanthracycline生合成での2nd and 3rd ring cyclizationの研究に焦点を合わせた論文。 cyclase gene_dpsYにpoint mutationがあるanthracycline非産生Streptomyces peucetius mutant D2は、putative cyclase gene S. galilaeus_aknWまたはS. nogalater_snoaMを含んだplasmidで相補され、daunomycinsを産生した。 Related Reference ACC Q9RN54 NITE Nogl_00250 PmId PMID 11683270: The entire nogalamycin biosynthetic gene cluster of Streptomyces nogalater: characterization of a 20-kb DNA region and generation of hybrid structures. (Mol Genet Genomics. , 2001) PMID 12715874: Studies on a second and third ring cyclization in anthracyclin
- aknX2 (Acla_00260, AF264025 28112-28828, +): putative NDP-hexose N,N-dimethyltransferase. L-rhodosamine; 2.3 modification addition of sugar moiety; EC 2.1.1.-
  note: AknX2
  PMID 11016846: A gene cluster from Streptomyces galilaeus involved in glycosylation of aclarubicin. (Mol Gen Genet. , 2000) PMID 12427929: Characterization of mutations in aclacinomycin A-non-producing Streptomyces galilaeus strains with altered glycosylation patterns. (Microbiology. , 2002) Curator's comment: [PMID: 11016846](2000) anthracycline生合成gene clusterの15kb領域をクローニング、特徴づけ。 AknX: Aminomethylase AknXはN-methyltransferasesに約60%の類似を示す。 AknX, Y, Zは糖残基の生合成に関連付けられる。 glycosyltransferase (aknS), aminomethylase (aknX), glucose-1-phosphate thymidylyltransferase (aknY) とunidentified glycosylation functions (aknT and aknV)を含むplasmid pSgs4は、aklavinoneを蓄積するS. galilaeus mutants H063と、rhodinose and deoxyfucose residuesを持つaklavinoneを産生するH054でaclacinomycinsの産生を回復。 ε-rhodomycinone(RHO)を蓄積するS. peucetius mutants M18におけるpSgs4の導入は、 RHO, L-rhamnosyl-RHO, L-daunosaminyl-RHO をもたらす。 glycosyltransferasesに欠損がないRHO蓄積S. peucetius mutants M90へのpSgs4の導入は、 RHO と L-rhamnosyl-RHO をもたらす。 また、aknW, aknX2, aknYとC末を欠いたaknZを含むpSgs44は、H054とH065 mutantを部分的に相補する。 -- [PMID: 12427929](2002) 同じ著者らの続報。 上記論文を引用してFig. 2b(Sg9 gene cluster organization)とTable 4を記載。 Table 4. Putative functions of Sg9 gene products AknX2: aminomethylase よってここでのAknX2=AknX 上記論文の結果を受けて行った実験で、mutantの表現型はAknX2に由来しないことを確認している。 Related Reference ACC Q9ZGH6 NITE Pikro_00100 PmId PMID 9770448: A gene cluster for macrolide antibiotic biosynthesis in Streptomyces venezuelae: architecture of metabolic diversity. (Proc Natl Acad Sci U S A. , 1998) PMID 
- aknY (Acla_00270, AF264025 29716-28841, -): putative glucose-1-phosphate thymidylyltransferase putative dTDP-glucose synthase. L-rhodosamine L-2-deoxyfucose L-rhodinose; 2.3 modification addition of sugar moiety; EC 2.7.7.24
  note: AknY
  PMID 11016846: A gene cluster from Streptomyces galilaeus involved in glycosylation of aclarubicin. (Mol Gen Genet. , 2000) PMID 12427929: Characterization of mutations in aclacinomycin A-non-producing Streptomyces galilaeus strains with altered glycosylation patterns. (Microbiology. , 2002) Curator's comment: [PMID: 11016846](2000) anthracycline生合成gene clusterの15kb領域をクローニング、特徴づけ。 AknY: Glucose-1-phosphate thymidylyltransferas AknX, Y, Zは糖残基の生合成に関連付けられる。 glycosyltransferase (aknS), aminomethylase (aknX), glucose-1-phosphate thymidylyltransferase (aknY) とunidentified glycosylation functions (aknT and aknV)を含むplasmid pSgs4は、aklavinoneを蓄積するS. galilaeus mutants H063と、rhodinose and deoxyfucose residuesを持つaklavinoneを産生するH054でaclacinomycinsの産生を回復。 ε-rhodomycinone(RHO)を蓄積するS. peucetius mutants M18におけるpSgs4の導入は、 RHO, L-rhamnosyl-RHO, L-daunosaminyl-RHO をもたらす。 glycosyltransferasesに欠損がないRHO蓄積S. peucetius mutants M90へのpSgs4の導入は、 RHO と L-rhamnosyl-RHO をもたらす。 また、aknW, aknX2, aknYとC末を欠いたaknZを含むpSgs44は、H054とH065 mutantを部分的に相補する。 --- [PMID: 12427929](2002) 同じ著者らの続報。 上記論文を引用してFig. 2b(Sg9 gene cluster organization)とTable 4を記載。 Table 4. Putative functions of Sg9 gene products AknY: dTDP-glucose 1-synthase 糖部分を持たないaklavinoneを蓄積するmutatn H063では、aknYによってコードされるdTDP-glucose synthaseにAA置換が起こっている。 mutant H063でPCRで増幅したaknYを発現させると変異は相補された。 Related Reference ACC Q9AGY4 PmId PMID 12147463: Homologs of the Rml enzymes from Salmonella enterica are responsible for dTDP-beta-L-rhamnose biosynthesis in the gram-
- aknZ (Acla_00280, AF264025 29939-30962, +): putative NDP-hexose C-3 aminotransferase(fragment). L-rhodosamine; 2.3 modification addition of sugar moiety

PKS Type: TypeII
Starter Unit: propionyl-CoA
Chain Length: 10
Sugar Unit: L-2-deoxyfucose, L-rhodosamine, L-cinerulose A
Classification: Anthracycline
Activity: Antitumor, Toxic
Composition: C42H53NO15, Aclacinomycin A

References
Elucidation of anthracyclinone biosynthesis by stepwise cloning of genes for anthracyclines from three different Streptomyces spp. Kantola J, Kunnari T, Hautala A, Hakala J, Ylihonko K, Mantsala P. Microbiology. 146 ( Pt 1) (2000) 155-63, PMID 10658662
A gene cluster from Streptomyces galilaeus involved in glycosylation of aclarubicin. Raty K, Kunnari T, Hakala J, Mantsala P, Ylihonko K. Mol Gen Genet. 264 (2000) 164-72, PMID 11016846
Cloning and characterization of Streptomyces galilaeus aclacinomycins polyketide synthase (PKS) cluster. Raty K, Kantola J, Hautala A, Hakala J, Ylihonko K, Mantsala P. Gene. 293 (2002) 115-22, PMID 12137949
Characterization of mutations in aclacinomycin A-non-producing Streptomyces galilaeus strains with altered glycosylation patterns. Raty K, Hautala A, Torkkell S, Kantola J, Mantsala P, Hakala J, Ylihonko K. Microbiology. 148 (2002) 3375-84, PMID 12427929
Studies on a second and third ring cyclization in anthracycline biosynthesis. Hautala A, Torkkell S, Raty K, Kunnari T, Kantola J, Mantsala P, Hakala J, Ylihonko K. J Antibiot (Tokyo). 56 (2003) 143-53, PMID 12715874
AknK is an L-2-deoxyfucosyltransferase in the biosynthesis of the anthracycline aclacinomycin A. Lu W, Leimkuhler C, Oberthur M, Kahne D, Walsh CT. Biochemistry. 43 (2004) 4548-58, PMID 15078101
AknT is an activating protein for the glycosyltransferase AknS in L-aminodeoxysugar transfer to the aglycone of aclacinomycin A. Lu W, Leimkuhler C, Gatto GJ Jr, Kruger RG, Oberthur M, Kahne D, Walsh CT. Chem Biol. 12 (2005) 527-34, PMID 15911373
Crystal structure of the polyketide cyclase AknH with bound substrate and product analogue: implications for catalytic mechanism and product stereoselectivity. Kallio P, Sultana A, Niemi J, Mantsala P, Schneider G. J Mol Biol. 357 (2006) 210-20, PMID 16414075
Structure determination by multiwavelength anomalous diffraction of aclacinomycin oxidoreductase: indications of multidomain pseudomerohedral twinning. Sultana A, Alexeev I, Kursula I, Mantsala P, Niemi J, Schneider G. Acta Crystallogr D Biol Crystallogr. 63 (2007) 149-59, PMID 17242508
Aclacinomycin oxidoreductase (AknOx) from the biosynthetic pathway of the antibiotic aclacinomycin is an unusual flavoenzyme with a dual active site. Alexeev I, Sultana A, Mantsala P, Niemi J, Schneider G. Proc Natl Acad Sci U S A. 104 (2007) 6170-5, PMID 17395717
Characterization of rhodosaminyl transfer by the AknS/AknT glycosylation complex and its use in reconstituting the biosynthetic pathway of aclacinomycin A. Leimkuhler C, Fridman M, Lupoli T, Walker S, Walsh CT, Kahne D. J Am Chem Soc. 129 (2007) 10546-50, PMID 17685523